Pathway figure: PDLIMs and TGFB signaling pathway
Paper: PDZ and LIM Domain-Encoding Genes: Their Role in Cancer Development. Xinyuan Jiang, et al. Cancers (Basel). 2023 Oct;15(20). PMC10605254, F5
Automatic matches of the figure's words to Homo sapiens gene names (unchecked): LMO7, RHOA, SEMA3A, PDLIM5, SMAD2, SMAD3, SMAD4, PDLIM7, SMAD1, SMAD5

Caption: PDLIMs and TGF-β signaling pathway.
